Selenocysteinyl-tRNA(Sec) biosynthesis in Mycobacterium bovis (strain BCG / Pasteur 1173P2)

Class: Aminoacyl-tRNA biosynthesis

Sub-pathway: L-seryl-tRNA(Sec) from L-serine and tRNA(Sec)
Step 1 of 1: Serine--tRNA ligase, gene serS (BCG_3897c), UniProt A1KQG9, EC 6.1.1.11
  tRNA(Ser) + L-serine + ATP = L-seryl-tRNA(Ser) + AMP + diphosphate + H(+) [RHEA:12292]
  tRNA(Sec) + L-serine + ATP = L-seryl-tRNA(Sec) + AMP + diphosphate + H(+) [RHEA:42580]
  Location: Cytoplasm
  Evidence for the pathway: by sequence model
